Organism: Mus musculus

Ligands in cell-cell communication lists:
1. Gpi1: listed by Baccin 2020, Cain 2020, ConnectomeDB2025, LIANA mouse consensus, NicheNet v1, Skelly 2018, Yuzwa 2016; inferred from the human pair; Cytokine; secreted ligand; curators' verdict: correct; PMID 12527360, 16563432
2. Gpi (Glucose-6-phosphate isomerase): listed by OmniPath ligrecextra; stimulation; PMID 16563432, 12527360
3. Hsp90b1 (Endoplasmin): listed by NicheNet v1; predicted

Receptor: Amfr
Protein name: E3 ubiquitin-protein ligase AMFR